oleylamide
Homo sapiens, Comparative Toxicogenomics Database, MeSH C029407

Oleylamide results in increased activity of protein:
- CHAT (PMID 12843655)

Oleylamide results in decreased secretion of protein:
- COL1A1 (PMID 16475185)

Oleylamide analog results in increased activity of protein:
- PPARG (PMID 29288688)

Interactions in context:
- oleylamide inhibits the reaction [[GJB1 protein co-treated with GJB2 protein] promotes the reaction [Cisplatin results in increased activity of CASP3 protein]] (PMID 23747833)
- oleylamide inhibits the reaction [[GJB1 protein co-treated with GJB2 protein] promotes the reaction [Cisplatin results in increased activity of CASP9 protein]] (PMID 23747833)

Effects on cell and tissue processes:
- [bisphenol A affects fatty acid derivative metabolic process] which results in increased abundance of oleylamide, in Plasma (PMID 29627605)
- [Hydroxychloroquine affects fatty acid metabolic process] which results in increased abundance of oleylamide, in Retinal Pigment Epithelium, Cell Line (PMID 32721430)
- [[Polystyrenes results in increased abundance of Microplastics] which affects metabolic process] which results in decreased abundance of oleylamide, in Liver, Epithelial Cells, Cell Line, Transformed (PMID 38065500)
- AM 251 inhibits the reaction [oleylamide analog inhibits the reaction [manganese chloride results in increased positive regulation of cell death]], in Neuroglia, Cell Line, Tumor (PMID 29288688)
- oleylamide analog inhibits the reaction [manganese chloride results in increased positive regulation of cell death], in Neuroglia, Cell Line, Tumor (PMID 29288688)
- oleylamide analog inhibits the reaction [manganese chloride results in decreased positive regulation of mitochondrial membrane potential], in Neuroglia, Cell Line, Tumor (PMID 29288688)
